Organism: Klebsiella pneumoniae subsp. pneumoniae MGH 78578
Source: RegPrecise 3
Regulator type: Transcription factor
Regulation mode: repressor
Size: 6 genes in 3 operons
Method: comparative genomics reconstruction; positions are relative to the first gene's start codon

Regulated operons:
Operon bioA
  Site: TTGTAAACC-(16)-GGTTTACAA at -41 (score 9.4)
  bioA (KPN_00799): Adenosylmethionine-8-amino-7-oxononanoate aminotransferase (EC 2.6.1.62)
Operon bioB-bioF-bioC-bioD
  Site: TTGTAAACC-(16)-GGTTTACAA at -230 (score 9.4)
  bioB (KPN_00800): Biotin synthase (EC 2.8.1.6)
  bioF (KPN_00801): 8-amino-7-oxononanoate synthase (EC 2.3.1.47)
  bioC (KPN_00802): Biotin synthesis protein bioC
  bioD (KPN_00803): Dethiobiotin synthetase (EC 6.3.3.3)
Operon yigM
  Site: TTGACGACT-(15)-AGTCGTCAA at -82 (score 5)
  yigM (KPN_04323): Predicted biotin transporter YigM

Regulon: BirA regulon
Biological process: Biotin biosynthesis
Effector: Biotin
Regulator family: BirA
Regulator locus tag: KPN_04351
Regulog: BirA - Enterobacteriales
